EC 2.4.1.353: sordaricin 6-deoxyaltrosyltransferase

Reaction catalysed:
- sordaricin + GDP-6-deoxy-alpha-D-altrose = 4'-O-demethylsordarin + GDP + H(+)
Comments:
- The enzyme, isolated from the fungus Sordaria araneosa, is involved in the biosynthesis of the glycoside antibiotic sordarin.
Class: Transferases (EC 2.-.-.-) > Glycosyltransferases (EC 2.4.-.-) > Hexosyltransferases (EC 2.4.1.-)
Rhea reactions: sordaricin + GDP-6-deoxy-alpha-D-altrose = 4'-O-demethylsordarin + GDP + H(+) (RHEA:11400)
Pathways recorded on its proteins:
- Antibiotic biosynthesis (1)

Swiss-Prot proteins (1 in 1 organisms):
- Sordaria araneosa (Pleurage araneosa): sdnJ (A0A1B4XBH6)
